SMRT-HDAC3
Signalling relations curated in SPIKE. Organism: Homo sapiens.
multiprotein complexes that represses transcription of a plethora of genes.

Oncogene (2007) 26, 5439?5449

Complex with members: NCOR2, HDAC3, GPS2, TBL1Y, TBL1XR1